Diterpenoid biosynthesis

ModelSEED model template for archaea, version 6. Each reaction is followed by the functional roles that bring it into a model.

Geranylgeranyl diphosphate => PPi + H+ + Casbene (rxn01488; conditional)
Geranylgeranyl diphosphate <=> Copalyl diphosphate (rxn01490; conditional)
Copalyl diphosphate => PPi + H+ + ent-Kaurene (rxn03452; conditional)
NADPH + O2 + H+ + ent-Kaurene => H2O + NADP + Kaurenol (rxn04165; conditional)
NADPH + O2 + H+ + Kaurenol => 2 H2O + NADP + Kaurenal (rxn04166; conditional)
NADPH + O2 + Kaurenal => H2O + NADP + Kaurenic acid (rxn04167; conditional)
NADPH + O2 + H+ + Kaurenic acid => H2O + NADP + (-)-Kaur-16-en-7beta-ol-19-oic acid (rxn04168; conditional)
NADPH + O2 + H+ + (-)-Kaur-16-en-7beta-ol-19-oic acid => 2 H2O + NADP + Gibberellin A12 aldehyde (rxn04169; conditional)
NADPH + O2 + Gibberellin A12 aldehyde => H2O + NADP + Gibberellin A12 (rxn04171; conditional)
O2 + 2-Oxoglutarate + Gibberellin A12 => CO2 + Succinate + Gibberellin A15 open lactone (rxn04195; conditional)
O2 + 2-Oxoglutarate + Gibberellin A15 open lactone => H2O + CO2 + Succinate + Gibberellin A24 (rxn04196; conditional)
O2 + 2-Oxoglutarate + Gibberellin A24 => CO2 + Succinate + Gibberellin A36 (rxn04208; gapfilling)
O2 + 2-Oxoglutarate + Gibberellin 20 => CO2 + Succinate + Gibberellin 1 (rxn02158; conditional)
O2 + 2-Oxoglutarate + Gibberellin 1 => CO2 + Succinate + Gibberellin A8 (rxn02157; conditional)
O2 + 2-Oxoglutarate + Gibberellin 20 => CO2 + Succinate + Gibberellin A29 (rxn02699; conditional)
O2 + 2-Oxoglutarate + Gibberellin A53 => CO2 + Succinate + Gibberellin A44 diacid (rxn03453; conditional)
O2 + 2-Oxoglutarate + Gibberellin A44 diacid => H2O + CO2 + Succinate + Gibberellin 19 (rxn02697; conditional)
Geranylgeranyl diphosphate => PPi + H+ + Taxa-4,11-diene (rxn04179; conditional)
Acetyl-CoA + Taxa-4(20),11(12)-dien-5alpha-ol => CoA + Taxa-4(20),11(12)-dien-5alpha-yl acetate (rxn04180; conditional)
NADPH + O2 + H+ + Taxa-4(20),11(12)-dien-5alpha-yl acetate => H2O + NADP + 5alpha-Acetoxytaxa-4(20),11(12)-dien-10beta-ol (rxn04182; conditional)
NADPH + O2 + H+ + Taxa-4(20),11(12)-dien-5alpha-ol => H2O + NADP + Taxa-4(20),11(12)-dien-5alpha,13alpha-diol (rxn04181; conditional)
Benzoyl-CoA + 10-Deacetyl-2-debenzoylbaccatin III => CoA + 10-Deacetylbaccatin III (rxn04183; conditional)
Acetyl-CoA + 10-Deacetylbaccatin III => CoA + Baccatin III (rxn04184; conditional)
Baccatin III + beta-Phenylalanoyl-CoA => CoA + H+ + 3'-N-Debenzoyl-2'-deoxytaxol (rxn12021; conditional)
Geranylgeranyl diphosphate <=> syn-Copalyl diphosphate (rxn04185; conditional)
O2 + 2-Oxoglutarate + Gibberellin A9 => CO2 + Succinate + Gibberellin A4 (rxn04209; conditional)
O2 + 2-Oxoglutarate + Gibberellin A4 => CO2 + Succinate + Gibberellin A34 (rxn04211; conditional)
O2 + 2-Oxoglutarate + Gibberellin A9 => CO2 + Succinate + Gibberellin A51 (rxn04210; conditional)
Gibberellin 20 <=> 2 H+ + Gibberellin A5 (rxn04219; conditional)
Benzoyl-CoA + 3'-N-Debenzoyltaxol => CoA + H+ + Paclitaxel (rxn12020; conditional)
H2O + Geranylgeranyl diphosphate => PPi + H+ + Geranylgeraniol (rxn14009; conditional)
NAD + 3beta-Hydroxy-9beta-pimara-7,15-diene-19,6beta-olide <=> NADH + H+ + Momilactone A (rxn14153; conditional)
NADP + 3beta-Hydroxy-9beta-pimara-7,15-diene-19,6beta-olide <=> NADPH + H+ + Momilactone A (rxn14239; conditional)
NADPH + O2 + H+ + (-)-Kaur-16-en-7beta-ol-19-oic acid => H2O + NADP + 6beta,7beta-Dihydroxykaurenoic acid (rxn04170; conditional)
Copalyl diphosphate => PPi + H+ + (+)-Sandaracopimaradiene (rxn04174; conditional)
Copalyl diphosphate => PPi + H+ + Abietadiene (rxn04175; conditional)
Copalyl diphosphate => PPi + H+ + Levopimaradiene (rxn04176; conditional)
Copalyl diphosphate => PPi + H+ + Neoabietadiene (rxn04177; conditional)
Copalyl diphosphate => PPi + H+ + Palustradiene (rxn04178; conditional)